FR 139317
Rattus norvegicus, Comparative Toxicogenomics Database, MeSH C079574

Interactions in context:
- FR 139317 inhibits the reaction [Puromycin Aminonucleoside results in increased expression of COL4A1 mRNA] (PMID 9175058)
- FR 139317 inhibits the reaction [Puromycin Aminonucleoside results in increased expression of EDN1 mRNA] (PMID 9175058)
- FR 139317 binds to and results in decreased activity of EDNRA protein (PMID 21259319)
- FR 139317 inhibits the reaction [Puromycin Aminonucleoside results in increased expression of LAMB1 mRNA] (PMID 9175058)
- FR 139317 inhibits the reaction [Puromycin Aminonucleoside results in increased expression of LAMB2 mRNA] (PMID 9175058)
- FR 139317 inhibits the reaction [Puromycin Aminonucleoside results in increased expression of MMP2 mRNA] (PMID 9175058)
- FR 139317 inhibits the reaction [Puromycin Aminonucleoside results in increased expression of TIMP1 mRNA] (PMID 9175058)
